Bifunctional (p)ppGpp synthase/hydrolase SpoT (spoT, PA5338); also called GTP pyrophosphokinase, (p)ppGpp synthase, ATP:GTP 3'-pyrophosphotransferase, Stringent response-like protein, ppGpp synthase II, Guanosine-3',5'-bis(diphosphate) 3'-pyrophosphohydrolase, Penta-phosphate guanosine-3'-pyrophosphohydrolase, (ppGpp)ase

Organism: Pseudomonas aeruginosa PAO1
Location: Cytoplasm.
General function: Involved in catalytic activity
Specific function: In eubacteria ppGpp (guanosine 3'-diphosphate 5-' diphosphate) is a mediator of the stringent response that coordinates a variety of cellular activities in response to changes in nutritional abundance. This enzyme catalyzes both the synthesis and degradation of ppGpp. The second messengers ppGpp and c-di-GMP together control biofilm formation in response to translational stress; ppGpp represses biofilm formation while c- di-GMP induces it

Metabolites
Adenosine monophosphate; Adenosine triphosphate; Guanosine 3',5'-bis(diphosphate); Guanosine 3'-diphosphate 5'-triphosphate; Guanosine diphosphate; Guanosine triphosphate; Hydrogen ion; Pyrophosphate; Water

Gene Ontology
Function: catalytic activity
Process: cellular nitrogen compound metabolic process; guanosine metabolic process; guanosine tetraphosphate metabolic process; metabolic process; nitrogen compound metabolic process; nucleobase, nucleoside and nucleotide metabolic process; nucleobase, nucleoside, nucleotide and nucleic acid metabolic process; nucleoside metabolic process; purine ribonucleoside metabolic process; ribonucleoside metabolic process